Candidate Homo sapiens genes, from OCR of the figure and alias matching: GPX4, SLC7A11, LPCAT3, LOX, STEAP3

Caption: Cartoon depicting the possible mechanism and regulation of ferroptosis. Ferroptosis is mainly regulated by Fe homeostasis, lipid oxidation, System Xc−, and VDAC. The most important in the ferroptosis signaling pathway is the production of iron ions and ROS. GPX-4 is a key regulator of ferroptosis. Inhibition of GPX-4 causes a large amount of lipid peroxides to aggregate, becoming a sign of ferroptosis.
Paper: Ferroptosis: Opportunities and Challenges in Myocardial Ischemia-Reperfusion Injury. Wei-kun Zhao, et al. Oxid Med Cell Longev. 2021;2021:9929687. PMC8557044, F1
Pathway figure: Ferroptosis: Opportunities and Challenges in Myocardial Ischemia-Reperfusion Injury
